Compound: Sulfanilamide
KEGG compound C07458
Also called: Sulfamine; Prontosil album

## Properties
  Formula: C6H8N2O2S
  Exact mass: 172.0306
  Mol weight: 172.21

## Comment
  Same as: D08543

## Cross-references
  CAS: 63-74-1
  PubChem: 9661
  ChEBI: 45373
  PDB-CCD: SAN[PDBj]
  J-GLOBAL: J4.829A
